A drug

Properties:
  Formula: C26H38N2O4
  Exact mass: 442.2832
  Mol weight: 442.59

Efficacy:
  Anti-inflammatory (topical)

The drug described above: Mazipredone (INN)
KEGG drug D08158

Comment:
  Adrenal cortex hormone, glucocorticoid
  Chemical structure group: DG01814

Cross-references:
  CAS: 13085-08-0
  PubChem: 96024848
  LigandBox: D08158
  NIKKAJI: J8.082I
